Decrease, androgen receptor activation leads to Decreased, Testosterone binding to androgen receptor (hypothalamus)
Key event relationship 3451, AOP-Wiki
Upstream event: Decrease, androgen receptor activation
Downstream event: Decreased, Testosterone binding to androgen receptor (hypothalamus)

Part of:
- Decrease in androgen receptor activity leading to Leydig cell tumors (in rat) (AOP 111)